# Pyridoxal phosphate phosphatase PHOSPHO2 (gene PHOSPHO2, UniProt Q8TCD6, HMDBP08790, locus 2q31.1)

Organism: Homo sapiens
EC: 3.1.3.74
Location: Cytoplasmic
General function: Involved in phosphatase activity
Specific function: Phosphatase that has high activity toward pyridoxal 5'-phosphate (PLP). Also active at much lower level toward pyrophosphate, phosphoethanolamine (PEA), phosphocholine (PCho), phospho-l-tyrosine, fructose-6-phosphate, p-nitrophenyl phosphate, and h-glycerophosphate.
Domains: Put_Phosphatase (PF06888)

## Reactions
reaction R00173 (experimental data)
reaction R01911 (experimental data)
reaction R02494 (experimental data)

## Associated metabolites
Magnesium; Phosphate; Pyridoxal 5'-phosphate; Water; Pyridoxal; Pyridoxine; Pyridoxine 5'-phosphate; Pyridoxamine; Pyridoxamine 5'-phosphate

## Pathways
Vitamin B6 metabolism (map00750)

## Gene Ontology
Biological process: dephosphorylation
Function: catalytic activity; hydrolase activity; phosphoric ester hydrolase activity; hydrolase activity, acting on ester bonds; phosphatase activity
Molecular function: pyridoxal phosphatase activity; metal ion binding
Process: metabolic process

## References
PMID 14702039, PMID 15815621, PMID 15489334, PMID 16054448